YY2 (YY2 transcription factor)
Homo sapiens, OmniPath curated transcription factor targets

Targets, with the resources that list them (2):
- FOS (Fos proto-oncogene, AP-1 transcription factor subunit): CollecTRI, GOA, SIGNOR; PMID 15087442
- TP53 (tumor protein p53): CollecTRI, GOA, SIGNOR; PMID 15087442
